KOG1 (SGD:S000001229)
GO-CAM causal activity model. Organism: Saccharomyces cerevisiae S288C.

Annotated activities:
- KOG1 acts in cellular response to starvation [mutant phenotype: PMID 12408816]
- KOG1 acts in regulation of cell growth [physical interaction: PMID 12408816]
- KOG1 has ubiquitin binding [direct assay: PMID 21070969]
Other statements:
- KOG1 (located in cytoplasmic stress granule) [high throughput direct assay: PMID 26777405]
- KOG1 (located in fungal-type vacuole membrane) [direct assay: PMID 17560372]
- KOG1 (located in mitochondrion) [high throughput direct assay: PMID 16823961]
- KOG1 (located in plasma membrane) [direct assay: PMID 16394584]
- KOG1 (part of TORC1 complex) [physical interaction: PMID 12408816]